Reaction: alpha-maltotetraose (MNXM1104617) = H2O (WATER)
Not balanced or not checked.
Compounds:
- alpha-maltotetraose (MNXM1104617; chebi:61988), C24H42O21, charge 0, SMILES OC[C@H]1O[C@H](O[C@H]2[C@H](O)[C@@H](O)[C@@H](O[C@H]3[C@H](O)[C@@H](O)[C@@H](O[C@H]4[C@H](O)[C@@H](O)[C@@H](O)O[C@@H]4CO)O[C@@H]3CO)O[C@@H]2CO)[C@H](O)[C@@H](O)[C@@H]1O
- H2O (WATER; mnx:WATER), H2O, charge 0, SMILES [H]O[H]

The same reaction in each source database:
- ModelSEED: H2O = Maltotetraose

Names: exo-maltotetraohydrolase; 1,4-alpha-D-glucan maltotetraohydrolase; 3.2.1.60-RXN.c; 4-alpha-D-glucan maltotetraohydrolase; glucan 1,4-alpha-maltotetraohydrolase
EC numbers: 3.2.1.60 (glucan 1,4-alpha-maltotetraohydrolase)
Source identifiers: ModelSEED rxn17979
MetaNetX MNXR174369
